Isomaltose
Rattus norvegicus, Comparative Toxicogenomics Database, MeSH D007534

Effects on cell and tissue processes:
- [methylmercuric chloride affects carbohydrate metabolic process] which results in increased abundance of Isomaltose, in Feces (PMID 31918252)
- [[Selenium deficiency co-treated with T-2 Toxin] affects carbohydrate metabolic process] which results in increased abundance of Isomaltose, in Heart (PMID 38796086)
